Pathway figure: Effects of Metal Nanoparticles on Methane Production from Waste-Activated Sludge and Microorganism Community Shift in Anaerobic Granular Sludge
Paper: Effects of Metal Nanoparticles on Methane Production from Waste-Activated Sludge and Microorganism Community Shift in Anaerobic Granular Sludge. Tao Wang, et al. Sci Rep. 2016;6:25857. PMC4863170, F7

Caption: Only the key enzymes that were assayed in this study are labeled.
